Spinosyn biosynthetic gene cluster (DoBISCUIT) (part 1 of 2)

Organism: Saccharopolyspora spinosa; strain NRRL 18538

Genes, in cluster order
- Spino_00010 (AY007564 1971-1135, -): putative LysR family transcriptional regulator. 5.1 general function
- Spino_00020 (AY007564 2024-2791, +): putative oxidoreductase. 5.1 general function
  note: ORF L15
  PMID 11358695: Cloning and analysis of the spinosad biosynthetic gene cluster of Saccharopolyspora spinosa. (Chem Biol. , 2001) PMID 11386361: A cluster of genes for the biosynthesis of spinosyns, novel macrolide insect control agents produced by Saccharopolyspora spinosa. (Antonie Van Leeuwenhoek. , 2000) Curator's comment: [PMID:11358695](2001) spinosad biosynthetic gene clusterの報告。 ORF-L15のDisruption mutantはSpinosadの産生に影響なし。 -- [PMID:11386361](2000) 同じ著者らの先行論文。 L16, L15, R1 and R2 and not involved in spinosyn biosynthesis. Family/Domain FD IPR002198 Curator's comment: [IPR002198] Short-chain dehydrogenase/reductase SDR (Family) function; oxidoreductase activity
- spnS (Spino_00030, AY007564 4165-3416, -): NDP-hexose N,N-dimethyltransferase. D-forosamine; 2.3 modification addition of sugar moiety; EC 2.1.1.-
  note: probably involved in forosamine biosynthesis
  PMID 11358695: Cloning and analysis of the spinosad biosynthetic gene cluster of Saccharopolyspora spinosa. (Chem Biol. , 2001) PMID 11386361: A cluster of genes for the biosynthesis of spinosyns, novel macrolide insect control agents produced by Saccharopolyspora spinosa. (Antonie Van Leeuwenhoek. , 2000) PMID 18345667: In vitro characterization of the enzymes involved in TDP-D-forosamine biosynthesis in the spinosyn pathway of Saccharopolyspora spinosa. (J Am Chem Soc. , 2008) Curator's comment: [PMID:11358695](2001) spinosad biosynthetic gene clusterの報告。 spnS(250aa): forosamine; dimethyltransferase -- [PMID:11386361](2000) 同じ著者らの先行論文。 spaS(spnS?): Forosamine synthesis -- [PMID: 18345667](2008) D-forosamine生合成に関連するspnO, N, Q, R, and Sのクローニング、特徴づけ。 使用している株はNRRL 18537. dTDP-D-forosamine生合成での最終ステップを触媒するN,N-dimethyltransferaseとしてのSpnSの機能を確立するため、SpnSをE.coliで発現、精製、タンパク確認、酵素活性確認。 十分な量の予測基質を用意できないため、phosphonate mimicを基質としてmonomethylated, dimethylated産物が得られることを確認。
- spnR (Spino_00040, AY007564 5325-4168, -): NDP-hexose C-4 aminotransferase. D-forosamine; 2.3 modification addition of sugar moiety; EC 2.6.1.-
  note: probably involved in forosamine biosynthesis
  PMID 11358695: Cloning and analysis of the spinosad biosynthetic gene cluster of Saccharopolyspora spinosa. (Chem Biol. , 2001) PMID 11386361: A cluster of genes for the biosynthesis of spinosyns, novel macrolide insect control agents produced by Saccharopolyspora spinosa. (Antonie Van Leeuwenhoek. , 2000) PMID 15913355: Characterization of protein encoded by spnR from the spinosyn gene cluster of Saccharopolyspora spinosa: mechanistic implications for forosamine biosynthesis. (J Am Chem Soc. , 2005) PMID 18345667: In vitro characterization of the enzymes involved in TDP-D-forosamine biosynthesis in the spinosyn pathway of Saccharopolyspora spinosa. (J Am Chem Soc. , 2008) Curator's comment: [PMID:11358695](2001) spinosad biosynthetic gene clusterの報告。 spnR(386aa): forosamine; transaminase forosamine合成において糖にアミノ基を付加する。 -- [PMID:11386361](2000) 同じ著者らの先行論文。 spnR: Forosamine synthesis -- [PMID: 15913355](2005)abstract spnRをE.coliで発現、精製、特徴づけ。 -- [PMID: 18345667](2008) D-forosamine生合成に関連するspnO, N, Q, R, and Sのクローニング、特徴づけ。 使用している株はNRRL 18537. SpnRの予測基質13は不安定なので、phosphonate mimic 24を用いて検討。 4-keto product 27が産生され、この産物はSpnRで24に変換される。 また、SpnQとの連続反応で天然基質からの反応も示されている。 C-3にOH基があってもC-4でのtransaminationができる。
- spnQ (Spino_00050, AY007564 6751-5363, -): pyridoxamine 5'-monophosphate-dependent NDP-hexose C-3 dehydratase. D-forosamine; 2.3 modification addition of sugar moiety
  note: probably involved in forosamine biosynthesis
  PMID 11358695: Cloning and analysis of the spinosad biosynthetic gene cluster of Saccharopolyspora spinosa. (Chem Biol. , 2001) PMID 11386361: A cluster of genes for the biosynthesis of spinosyns, novel macrolide insect control agents produced by Saccharopolyspora spinosa. (Antonie Van Leeuwenhoek. , 2000) PMID 17076492: Characterization of SpnQ from the spinosyn biosynthetic pathway of Saccharopolyspora spinosa: mechanistic and evolutionary implications for C-3 deoxygenation in deoxysugar biosynthesis. (J Am Chem Soc. , 2006) PMID 18345667: In vitro characterization of the enzymes involved in TDP-D-forosamine biosynthesis in the spinosyn pathway of Saccharopolyspora spinosa. (J Am Chem Soc. , 2008) Curator's comment: [PMID:11358695](2001) spinosad biosynthetic gene clusterの報告。 spnQ(463aa): forosamine; 3,4-dehydratase NDP-ferosamine合成過程において3,4位のdehydratase活性を担うと考えられる。脱水して3,4-enolを形成する。 -- [PMID:11386361](2000) 同じ著者らの先行論文。 spnQ: Forosamine synthesis --- forosamine生合成におけるC-3 deoxygenationに関与したPMP-dependent 3-dehydrataseであるという続報あり。 [PMID: 17076492](2006) SpnQをクローニング、過剰発現、精製して、"ColD-like" conditions と "E1-like" conditionsの両方で触媒活性をテスト。 E3のような特異的reductaseを必要とせず、一般的なferredoxin/ferredoxin reductase またはflavodoxin/flavodoxin reductaseと効率的に働く。 [PMID: 18345667](2008) dTDP-D-forosamine形成に関連する5つの酵素SpnO, N, Q, R, and Sの生化学的機能解明。 使用している株はNRRL 18537. SpnQのsteady-state kinetic parameters、基質特異性を調査。
- spnP (Spino_00060, AY007564 7083-8450, +): glycosyltransferase. D-forosamine; 2.3 modification addition of sugar moiety
  note: involved in forosamine addition
  PMID 11358695: Cloning and analysis of the spinosad biosynthetic gene cluster of Saccharopolyspora spinosa. (Chem Biol. , 2001) PMID 11386361: A cluster of genes for the biosynthesis of spinosyns, novel macrolide insect control agents produced by Saccharopolyspora spinosa. (Antonie Van Leeuwenhoek. , 2000) PMID 12120151: Engineered biosynthesis of novel spinosyns bearing altered deoxyhexose substituents. (Chem Commun (Camb). , 2002) PMID 19343260: Glycosylation engineering of spinosyn analogues containing an L-olivose moiety. (Org Biomol Chem. , 2009) PMID 24945604: Structural studies of the spinosyn forosaminyltransferase, SpnP. (Biochemistry. , 2014) Curator's comment: [PMID:11358695](2001) spinosad biosynthetic gene clusterの報告。 spnP(456aa): forosamyltransferase spnP mutantではSpinosadを産生せず、forosamineが付加されていないpseudoaglyconeを産生する。 Feeding実験では、spnP mutantにaglyconeを添加するとrhamnoseを付加したpseudoaglyconeまでを合成する。 --- [PMID:11386361](2000) 同じ著者らの先行論文。 spnP: Forosamine attachment --- [PMID: 12120151](2002) [PMID: 19343260](2009) 遺伝子操作したSaccharopolyspora erythraeaをホストとして、spinosyn誘導体を作成。SpnPをglycosyltransferaseとして発現すると、forosamineの代わりにmycarose(PMID: 12120151), olivose(PMID: 19343260)が付加されたspinosyn誘導体が合成された。 --- [PMID: 24945604](2014) S. spinosa NRRL 18537のspnPを、クローニング、発現、精製、結晶構造解析、reverse glycosyltransfer assayしている。配列alignmentで用いられているSpnPはAAG23277であり、このentryに一致する。 配列解析でSpnPは活性化のために補助タンパクを必要とするglycosyltransferasesに属することがわかったが、cluster内に補助タンパクのputative geneは見られない。 SpnPは単独で測定可能な活性があることが確認されたが、配列
- spnO (Spino_00070, AY007564 8967-10427, +): dTDP-4-keto-6-deoxy-D-glucose 2,3-dehydratase. D-forosamine; 2.3 modification addition of sugar moiety
  note: involved in forosamine biosynthesis
  PMID 11358695: Cloning and analysis of the spinosad biosynthetic gene cluster of Saccharopolyspora spinosa. (Chem Biol. , 2001) PMID 11386361: A cluster of genes for the biosynthesis of spinosyns, novel macrolide insect control agents produced by Saccharopolyspora spinosa. (Antonie Van Leeuwenhoek. , 2000) PMID 18345667: In vitro characterization of the enzymes involved in TDP-D-forosamine biosynthesis in the spinosyn pathway of Saccharopolyspora spinosa. (J Am Chem Soc. , 2008) Curator's comment: [PMID: 11358695](2001) spinosad biosynthetic gene clusterの報告。 spnO(487aa): forosamine; 2,3-dehydratase Forosamine合成の初期段階でNDP-4-keto-6-deoxy-glucoseの2,3位の脱水反応を行う。 -- [PMID:11386361](2000) 同じ著者らの先行論文。 spnO: Forosamine synthesis --- [PMID: 18345667](2008) 使用している株はNRRL 18537. dTDP-4-keto-6-deoxy-D-glucose 2,3-dehydratase_SpnO dTDP-D-glucose, RfbB(dTDP-D-glucose→dTDP-4-keto-6-deoxy-D-glucose), and either NADH or NADPHと一緒にSpnO and SpnNをインキュベートし、NAD(P)Hの消費量をフォローしてtandem reactionを測定。SpnO or SpnNのどちらかを欠いた場合、消費が見られなかった。 dTDP-3,4-diketo-2,6-dideoxy-D-glucoseは不安定で急速にdTDP and maltolに分解してしまうため、SpnOのみの触媒効率は定量できていない。 -- SpnNはdTDP-3,4-diketo-2,6-dideoxy-D-glucose 3-ketoreductaseであることが他で報告されている。
- spnN (Spino_00080, AY007564 10436-11434, +): dTDP-hexose C-3 ketoreductase. D-forosamine; 2.3 modification addition of sugar moiety
  note: involved in forosamine biosynthesis
  PMID 11358695: Cloning and analysis of the spinosad biosynthetic gene cluster of Saccharopolyspora spinosa. (Chem Biol. , 2001) PMID 11386361: A cluster of genes for the biosynthesis of spinosyns, novel macrolide insect control agents produced by Saccharopolyspora spinosa. (Antonie Van Leeuwenhoek. , 2000) PMID 18345667: In vitro characterization of the enzymes involved in TDP-D-forosamine biosynthesis in the spinosyn pathway of Saccharopolyspora spinosa. (J Am Chem Soc. , 2008) Curator's comment: [PMID: 11358695](2001) spinosad biosynthetic gene clusterの報告。 spnN(333aa): forosamine; 3-ketoreductase Forosamine合成過程で、3位のケト基の還元に関与する。 -- [PMID: 11386361](2000) 同じ著者らの先行論文。 spnN: Forosamine synthesis --- [PMID: 18345667](2008) 使用している株はNRRL 18537. NAD(P)H-dependent dTDP-3,4-diketo-2,6-dideoxy-D-glucose 3-ketoreductase_SpnN dTDP-D-glucose, RfbB(dTDP-D-glucose→dTDP-4-keto-6-deoxy-D-glucose), TylX3(SpnNの1つ前の反応を担うSpnOのhomologue), SpnN, and NADPHをインキュベーションしてできた産物がdTDP-4-keto-2,6-dideoxy-D-glucoseであることをHPLC chromatogram、1H NMR spectrumなどで確認している。NADPHはNADHの2倍速く消費されるので、おそらくNADPH-dependentである。
- spnM (Spino_00090, AY007564 12696-11530, -): C-11,14 dehydratase. 3.4 other modification
  note: involved in spinosyn aglycone biosynthesis
  PMID 11358695: Cloning and analysis of the spinosad biosynthetic gene cluster of Saccharopolyspora spinosa. (Chem Biol. , 2001) PMID 11386361: A cluster of genes for the biosynthesis of spinosyns, novel macrolide insect control agents produced by Saccharopolyspora spinosa. (Antonie Van Leeuwenhoek. , 2000) PMID 21544146: Enzyme-catalysed [4+2] cycloaddition is a key step in the biosynthesis of spinosyn A. (Nature. , 2011) Curator's comment: [PMID: 11358695](2001) spinosad biosynthetic gene clusterの報告。 spnM(321aa): polyketide bridging? Aglycon合成過程でPKSの結合形成に関与すると推測されているが、根拠に乏しい。 SpnM mutantでは痕跡量のSpinosyn Aを産生する。 (Mutant作成が不十分と論文では推測している) -- [PMID: 11386361](2000) 同じ著者らの先行論文。 spnM: Aglycone modification? --- [PMID: 21544146](2011) 使用している株はNRRL 18537. spnF, spnL, and spnMをE.coli発現、精製、産物測定により活性確認。 SpnMのN末は-204 positionに変更されている(Supplementary data S2.3)。 SpnJで修飾されたaglycone 3は、SpnMでのみ3環aglycone 8をもたらす。 さらなる調査で、8と共にmonocyclic macrolactone 5も一過性に見られることがわかった。 SpnMがdehydrationとcyclizationのdual機能を持つ可能性を検討。 SpnM濃度に比例してdehydration stepのみの拡大がみられた。 よって、SpnMはdehydrataseとして機能し、[4+2] cycloadditionは非酵素的に進行しうる。
- spnL (Spino_00100, AY007564 13547-12696, -): cyclase. C-3 and C-14; 3.4 other modification
  note: involved in spinosyn aglycone biosynthesis; possibly involved in polyketide bridging
  PMID 11358695: Cloning and analysis of the spinosad biosynthetic gene cluster of Saccharopolyspora spinosa. (Chem Biol. , 2001) PMID 11386361: A cluster of genes for the biosynthesis of spinosyns, novel macrolide insect control agents produced by Saccharopolyspora spinosa. (Antonie Van Leeuwenhoek. , 2000) PMID 21544146: Enzyme-catalysed [4+2] cycloaddition is a key step in the biosynthesis of spinosyn A. (Nature. , 2011) Curator's comment: [PMID: 11358695](2001) spinosad biosynthetic gene clusterの報告。 spnL(284aa): polyketide bridging? SpnLのMutantはAglycon以降の化合物からSpynosynAを産生することができる。 そのためこのORFはPKSの形成過程に関与していると推測される。 -- [PMID: 11386361](2000) 同じ著者らの先行論文。 spnL: Aglycone modification? --- [PMID: 21544146](2011) 使用している株はNRRL 18537. spnF, spnL, and spnMをE.coli発現、精製、産物測定により活性確認。 SpnJで修飾されたaglycone 3は、SpnMでのみ3環aglycone 8をもたらす。 この3環aglycone 8は、SpnF or SpnLと反応させても予測された4環aglycone 4を形成せず。 3環aglycone 8 + SpnG + dTDP-beta-L-rhamnoseで、rhamnoseの付いた3環中間体10が形成される。 3環aglycone 8 + SpnG + dTDP-beta-L-rhamnose + SpnLで、rhamnoseの付いた4環中間体が得られる。 よって、rhamnoseの付いた3環中間体10がSpnLの基質であり、perhydro-as-indacene coreを生成するためC-3 and C-14間で最終環化を触媒すると強く示唆される。 SpnLによって触媒されるC-C結合形成は、Rauhut-Currier mechanismに関与するかもしれない。
- spnK (Spino_00110, AY007564 14785-13592, -): L-rhamnose C-3' O-methyltransferase. tri-O-methylrhamnose; 2.3 modification addition of sugar moiety; EC 2.1.1.-
  note: probably involved in rhamnose O-methylation
  PMID 11358695: Cloning and analysis of the spinosad biosynthetic gene cluster of Saccharopolyspora spinosa. (Chem Biol. , 2001) PMID 11386361: A cluster of genes for the biosynthesis of spinosyns, novel macrolide insect control agents produced by Saccharopolyspora spinosa. (Antonie Van Leeuwenhoek. , 2000) PMID 20158237: Biosynthesis of spinosyn in Saccharopolyspora spinosa: synthesis of permethylated rhamnose and characterization of the functions of SpnH, SpnI, and SpnK. (J Am Chem Soc. , 2010) Curator's comment: [PMID: 11358695](2001) spinosad biosynthetic gene clusterの報告。 spnK(396aa): rhamnose; O-methyl-transferase spnKのmutantはspinosyns非産生。 tri-O-methylrhamnose合成過程に関与。 Rhamnoseが付加されたあとの2位のMethyl化反応を仲介すると提唱されている(Fig.4)。 -- [PMID: 11386361](2000) 同じ著者らの先行論文。 spnK: Rhamnose methylation -- [PMID: 20158237](2010) 使用しているのはNRRL 18537. rhamnose methyltransferasesとされるSpnH, SpnI, and SpnKの機能検証、そのpermethylation過程の役割を確認。 SpnH, SpnI, and SpnK がそれぞれrhamnose 4'-, 2'-, and 3'-O-methyltransferaseであることが確立された。 これらの共通した基質は、rhamnoseが付加されたaglyconeである。 また、SpnI→SpnK→SpnHという順番で働くこともわかっている。
- spnJ (Spino_00120, AY007564 16418-14799, -): C-15 dehydrogenase. 3.3 modification reduction
  note: involved in spinosyn aglycone biosynthesis; possibly involved in polyketide bridging
  PMID 11358695: Cloning and analysis of the spinosad biosynthetic gene cluster of Saccharopolyspora spinosa. (Chem Biol. , 2001) PMID 11386361: A cluster of genes for the biosynthesis of spinosyns, novel macrolide insect control agents produced by Saccharopolyspora spinosa. (Antonie Van Leeuwenhoek. , 2000) PMID 17985910: The biosynthesis of spinosyn in Saccharopolyspora spinosa: synthesis of the cross-bridging precursor and identification of the function of SpnJ. (J Am Chem Soc. , 2007) Curator's comment: [PMID: 11358695](2001) spinosad biosynthetic gene clusterの報告。 spnJ(540aa): polyketide bridging? Aglycon合成過程でPKSの結合形成に関与すると推測されている。 SpnJのMutantはAglycon以降の化合物からSpynosynAを産生することができるが、Spinosad誘導体を産生することはできない。 -- [PMID: 11386361](2000) 同じ著者らの先行論文。 spnJ: Aglycone modification? -- [PMID: 17985910](2007) spnJをクローニング、発現、精製して得たSpnJはflavoproteinsの特徴を示す。 SpnJの基質として直線polyketide前駆体と対応する環化macrolactoneを合成し、SpnJと反応させた。 直線polyketideはSpnJの基質とはならなかったが、macrolactoneはそのketoneへと変換された。 よって、SpnJは直線polyketideではなく、それがlactonizationされたmacrolactoneのC-15の酸化 (-OH → =O)に特異的なoxidaseである。